The Septin (Septin) Family (TC 8.A.251)
=======================================

Transporter Classification Database family. Class 8: Accessory Factors Involved in Transport; subclass 8.A: Auxiliary transport proteins. 4 transport systems.

8.A.251.1.1  Septin of 461 aas and one or two TMSs at about residue 250.
Example: Septin of Caenorhabditis elegans
Protein: unc-61 (Q9U277) - Septin - Caenorhabditis elegans - 1 TMS

8.A.251.1.2  Septin SRP3 of 553 aas and probably 0 TMSs. Septin phosphorylation and coiled-coil domains function in cell and septin ring morphology in the filamentous fungus Ashbya gossypii (Eremothecium gossypii).
Example: Septin SRP3 of Ashbya gossypii (Eremothecium gossypii)
Protein: NP_986118.2 - septin SPR3 - Eremothecium gossypii ATCC 10895

8.A.251.1.3  Septin of 410 aas and 1 central TMS.
Example: Septin of Lottia gigantea (Giant owl limpet)
Protein: V4AA98 - Septin - Lottia gigantea (Giant owl limpet) - 1 TMS

8.A.251.1.4  Septin of 416 aas
Example: Septin of Helobdella robusta (Californian leech)
Protein: T1FMF8 - Septin - Helobdella robusta (Californian leech)